One subsystem of Published model iMO1056, a genome-scale metabolic model of Pseudomonas aeruginosa PAO1: 122 reactions and 243 genes.
The model file names no subsystems; reactions are grouped by the subsystem or pathway that their identifiers have in BiGG, VMH, KEGG or MetaCyc, so a group may be only a fragment of its pathway.

reaction | equation | compartment | EC | gene rule | PMID
4-Aminobutyrate transport via ABC system | 4-Aminobutanoate [extracellular] + ATP [cytosol] + H2O [cytosol] => 4-Aminobutanoate [cytosol] + ADP [cytosol] + H+ [cytosol] + Phosphate [cytosol] | several | - | braC and braD and braE and braF and braG | -
4-Hydroxybenzoate transport | 4-Hydroxybenzoate [extracellular] + H+ [extracellular] <=> 4-Hydroxybenzoate [cytosol] + H+ [cytosol] | several | - | pcaK | -
5mta transport irreversible, extracellular | 5-Methylthioadenosine [cytosol] => 5-Methylthioadenosine [extracellular] | several | - | - | -
Aerobactin transport via ABC system | Aerobactin [extracellular] + ATP [cytosol] + H2O [cytosol] => Aerobactin [cytosol] + ADP [cytosol] + H+ [cytosol] + Phosphate [cytosol] | several | - | PA2912 | -
acetate transport in/out via proton symport | Acetate [extracellular] + H+ [extracellular] <=> Acetate [cytosol] + H+ [cytosol] | several | - | - | -
2-oxoglutarate transport in via proton symport | 2-Oxoglutarate [extracellular] + H+ [extracellular] => 2-Oxoglutarate [cytosol] + H+ [cytosol] | several | - | pcaT | -
2-oxoglutarate transport in/out via proton symport | 2-Oxoglutarate [extracellular] + H+ [extracellular] <=> 2-Oxoglutarate [cytosol] + H+ [cytosol] | several | - | PA5530 | -
D-alanine transport in/out via proton symport | D-Alanine [extracellular] + H+ [extracellular] <=> D-Alanine [cytosol] + H+ [cytosol] | several | - | PA0789 | -
L-alanine transport via ABC system | L-Alanine [extracellular] + ATP [cytosol] + H2O [cytosol] => ADP [cytosol] + L-Alanine [cytosol] + H+ [cytosol] + Phosphate [cytosol] | several | - | braC and braD and braE and braF and braG | -
probable AGCS sodium/alanine/glycine symporter | L-Alanine [extracellular] + Sodium [extracellular] <=> L-Alanine [cytosol] + Sodium [cytosol] | several | - | PA3461 or PA2252 or PA2533 | -
Alginate production outer membrane protein | Acetylated Alginate [cytosol] => Acetylated Alginate [extracellular] | several | - | algE | -
allantoin transport in/out via proton symport | Allantoin [extracellular] + H+ [extracellular] <=> Allantoin [cytosol] + H+ [cytosol] | several | - | PA0443 or PA1419 or PA2073 or codB or PA0476 or PA5099 | -
Arginine:Agmatine antiporter | Agmatine [cytosol] + L-Arginine [extracellular] <=> Agmatine [extracellular] + L-Arginine [cytosol] | several | - | PA1819 | -
Arginine/ornithine antiporter | L-Arginine [extracellular] + L-Ornithine [cytosol] <=> L-Arginine [cytosol] + L-Ornithine [extracellular] | several | - | arcD | -
ascorbate transport in via proton symport | L-Ascorbate [extracellular] + H+ [extracellular] => L-Ascorbate [cytosol] + H+ [cytosol] | several | - | PA2073 or PA0166 or PA2938 or PA0476 or PA5099 or PA0352 or codB or PA0443 or PA1419 or uraA or PA1507 | -
L-aspartate transport via ABC system | L-Aspartate [extracellular] + ATP [cytosol] + H2O [cytosol] => ADP [cytosol] + L-Aspartate [cytosol] + H+ [cytosol] + Phosphate [cytosol] | several | 3.6.3.21 | (PA1256 and PA1257 and PA1258 and PA1260) or (PA4192 and PA4194 and PA4195) or (PA1339 and PA1340 and PA1341 and PA1342) | -
Butanediol transport in/out via proton symport | (R,R)-2,3-Butanediol [extracellular] + H+ [extracellular] <=> (R,R)-2,3-Butanediol [cytosol] + H+ [cytosol] | several | - | - | -
butanesulfonate transport via ABC system | ATP [cytosol] + butanesulfonate [extracellular] + H2O [cytosol] => ADP [cytosol] + butanesulfonate [cytosol] + H+ [cytosol] + Phosphate [cytosol] | several | - | (PA2295 and PA2294) or (PA2308 and PA2307) or (PA3442 and PA3443) | -
cadmium transport out via antiport | Cadmium [cytosol] + H+ [extracellular] => Cadmium [extracellular] + H+ [cytosol] | several | - | czcA and czcB and czcC | -
choline transport via ABC system | ATP [cytosol] + Choline [extracellular] + H2O [cytosol] => ADP [cytosol] + Choline [cytosol] + H+ [cytosol] + Phosphate [cytosol] | several | - | ((PA3891 or PA5376) and (PA3890 or PA5377) and (PA5378 or PA3889)) or (PA3891 and PA3890 and PA3889 and PA3888) | -
citrate transport in/out via proton symport | Citrate [extracellular] + H+ [extracellular] <=> Citrate [cytosol] + H+ [cytosol] | several | - | citA | -
L-carnitine transport via ABC system | ATP [cytosol] + L-Carnitine [extracellular] + H2O [cytosol] => ADP [cytosol] + L-Carnitine [cytosol] + H+ [cytosol] + Phosphate [cytosol] | several | - | ((PA3891 or PA5376) and (PA3890 or PA5377) and (PA5378 or PA3889)) or (PA3891 and PA3890 and PA3889 and PA3888) | -
cytosine transport in via proton symport | Cytosine [extracellular] + H+ [extracellular] => Cytosine [cytosol] + H+ [cytosol] | several | - | PA0476 or PA1419 or codB or PA5099 or PA0443 or PA2073 | -
L-cystine transport via ABC system | ATP [cytosol] + L-Cystine [extracellular] + H2O [cytosol] => ADP [cytosol] + L-Cystine [cytosol] + H+ [cytosol] + Phosphate [cytosol] | several | - | PA0314 and PA0313 | -
L-cysteine transport via ABC system | ATP [cytosol] + L-Cysteine [extracellular] + H2O [cytosol] => ADP [cytosol] + L-Cysteine [cytosol] + H+ [cytosol] + Phosphate [cytosol] | several | 3.6.3.21 | PA0314 and PA0313 | -
Copper export via ATPase | ATP [cytosol] + Cu2+ [cytosol] + H2O [cytosol] => ADP [cytosol] + Cu2+ [extracellular] + H+ [cytosol] + Phosphate [cytosol] | several | 3.6.3, 3.6.3.4 | PA3920 | -
deoxyadenosine transport | 5'-Deoxyadenosine [cytosol] <=> 5'-Deoxyadenosine [extracellular] | several | - | - | -
ethanesulfonate transport via ABC system | ATP [cytosol] + ethanesulfonate [extracellular] + H2O [cytosol] => ADP [cytosol] + ethanesulfonate [cytosol] + H+ [cytosol] + Phosphate [cytosol] | several | - | (PA2295 and PA2294) or (PA2308 and PA2307) or (PA3442 and PA3443) | -
ethanol transport in/out via diffusion | Ethanol [extracellular] <=> Ethanol [cytosol] | several | - | - | -
fatty-acid--CoA ligase (n-C14:0) transport | ATP [cytosol] + CoA [cytosol] + Myristate; Fatty acid (n-C14:0) fa2 [extracellular] <=> AMP [cytosol] + Diphosphate [cytosol] + Tetradecanoyl-CoA (n-C14:0CoA) [cytosol] | several | - | (fadD1 and PA1288) or (fadD1 and PA4589) or (fadD2 and PA4589) or (fadD2 and PA1288) | -
fatty-acid--CoA ligase (hexadecanoate) transport | ATP [cytosol] + CoA [cytosol] + hexadecanoate (n-C16:0) [extracellular] <=> AMP [cytosol] + Palmitoyl-CoA (n-C16:0CoA) [cytosol] + Diphosphate [cytosol] | several | - | (fadD1 and PA1288) or (fadD2 and PA1288) or (fadD1 and PA4589) or (fadD2 and PA4589) | -
iron (II) transport via ABC system | ATP [cytosol] + Fe2+ [extracellular] + H2O [cytosol] => ADP [cytosol] + Fe2+ [cytosol] + H+ [cytosol] + Phosphate [cytosol] | several | - | (PA5217 and PA3538 and PA5216) or (hitA and hitB) | -
iron (III) dicitrate transport via ABC system | ATP [cytosol] + 2 Citrate [extracellular] + Fe3+ [extracellular] + H2O [cytosol] => ADP [cytosol] + 2 Citrate [cytosol] + Fe3+ [cytosol] + H+ [cytosol] + Phosphate [cytosol] | several | - | fecA | -
Ferroxamine transport via ABC system | ATP [cytosol] + Fe-enterobactin [extracellular] + H2O [cytosol] => ADP [cytosol] + Fe-enterobactin [cytosol] + H+ [cytosol] + Phosphate [cytosol] | several | - | fepB and fepC and fepD and fepG and PA4156 | -
ferrichrome transport via ABC system | ATP [cytosol] + Ferrichrome [extracellular] + H2O [cytosol] => ADP [cytosol] + Ferrichrome [cytosol] + H+ [cytosol] + Phosphate [cytosol] | several | - | PA2912 | -
N-formyl-L-methionine transport via ABC system | ATP [cytosol] + N-Formyl-L-methionine [extracellular] + H2O [cytosol] => ADP [cytosol] + N-Formyl-L-methionine [cytosol] + H+ [cytosol] + Phosphate [cytosol] | several | - | PA5504 | -
D-fructose transport via PEP:Pyr PTS | D-Fructose [extracellular] + Phosphoenolpyruvate [cytosol] => D-Fructose 1-phosphate [cytosol] + Pyruvate [cytosol] | several | - | fruA and fruI | -
fumarate transport in via proton symport (3 h+) | Fumarate [extracellular] + 3 H+ [extracellular] => Fumarate [cytosol] + 3 H+ [cytosol] | several | - | (PA0886 and PA0884 and PA0885) or (PA5169 and PA5167 and PA5168) | -
fumarate transport in/out via proton symport | Fumarate [extracellular] + H+ [extracellular] <=> Fumarate [cytosol] + H+ [cytosol] | several | - | dctA or PA0119 | -
glucose 1-dehydrogenase (NADP) extracellular | D-Glucose [extracellular] + NADP+ [cytosol] => D-Glucono-1,5-lactone [extracellular] + H+ [cytosol] + NADPH [cytosol] | several | - | gcd | -
Gluconolactonase | D-Glucono-1,5-lactone [extracellular] + H2O [cytosol] <=> D-Gluconate [extracellular] + H+ [cytosol] | several | - | PA1740 or PA1293 | -
2-dehydro-D-gluconate reductase extracellular (NADPH) (irreversible) | D-Gluconate [extracellular] + NADP+ [cytosol] => 2-Dehydro-D-gluconate [extracellular] + H+ [cytosol] + NADPH [cytosol] | several | - | PA2264 and PA2265 | -
2-dehydro-D-gluconate transport (irreversible) | 2-Dehydro-D-gluconate [extracellular] => 2-Dehydro-D-gluconate [cytosol] | several | - | PA2262 | -
D-gluconate transport via proton symport | D-Gluconate [extracellular] + H+ [extracellular] => D-Gluconate [cytosol] + H+ [cytosol] | several | - | PA2322 | -
gamma-butyrobetaine transport in via ABC system | ATP [cytosol] + gamma-butyrobetaine [extracellular] + H2O [cytosol] => ADP [cytosol] + gamma-butyrobetaine [cytosol] + H+ [cytosol] + Phosphate [cytosol] | several | - | ((PA3891 or PA5376) and (PA3890 or PA5377) and (PA5378 or PA3889)) or ((PA3891 or PA5376) and (PA3890 or PA5377) and (PA5378 or PA3889) and PA3888) | -
D-glucose transport via ABC system | ATP [cytosol] + D-Glucose [extracellular] + H2O [cytosol] => ADP [cytosol] + D-Glucose [cytosol] + H+ [cytosol] + Phosphate [cytosol] | several | 3.6.3.17 | PA3190 and PA3189 and PA3188 and PA3187 | -
L-glutamine transport via ABC system | ATP [cytosol] + L-Glutamine [extracellular] + H2O [cytosol] => ADP [cytosol] + L-Glutamine [cytosol] + H+ [cytosol] + Phosphate [cytosol] | several | 3.6.3.21 | (PA5076 and PA5075 and (PA1256 or PA5074)) or (PA1256 and PA1257 and PA1258 and PA1260) | -
D-glutamate transport in via proton symport | D-Glutamate [extracellular] + H+ [extracellular] => D-Glutamate [cytosol] + H+ [cytosol] | several | - | gltS | -
glutarate transport via h+ symport | Glutarate [extracellular] + H+ [extracellular] => Glutarate [cytosol] + H+ [cytosol] | several | - | - | -
L-glutamate transport via ABC system | ATP [cytosol] + L-Glutamate [extracellular] + H2O [cytosol] => ADP [cytosol] + L-Glutamate [cytosol] + H+ [cytosol] + Phosphate [cytosol] | several | 3.6.3.21 | (PA1256 and PA1257 and PA1258 and PA1260) or (PA1339 and PA1340 and PA1341 and PA1342) or (PA4192 and PA4194 and PA4195) | -
Na+/glutamate symport | L-Glutamate [extracellular] + Sodium [extracellular] => L-Glutamate [cytosol] + Sodium [cytosol] | several | - | gltS | -
glycine betaine transport via ABC system | ATP [cytosol] + Glycine betaine [extracellular] + H2O [cytosol] => ADP [cytosol] + Glycine betaine [cytosol] + H+ [cytosol] + Phosphate [cytosol] | several | - | ((PA3891 or PA5376) and (PA3890 or PA5377) and (PA5378 or PA3889)) or ((PA3891 or PA5376) and (PA3890 or PA5377) and (PA5378 or PA3889) and PA3888) or (PA5094 and PA5095 and PA0030) | -
Glycerol-3-phosphate : phosphate antiporter | sn-Glycerol 3-phosphate [extracellular] + Phosphate [cytosol] => sn-Glycerol 3-phosphate [cytosol] + Phosphate [extracellular] | several | - | glpT | -
glycerol transport in/out via diffusion reversible | Glycerol [cytosol] <=> Glycerol [extracellular] | several | - | - | -
probable AGCS sodium/alanine/glycine symporter | Glycine [extracellular] + Sodium [extracellular] <=> Glycine [cytosol] + Sodium [cytosol] | several | - | PA2252 | -
H2O transport via diffusion | H2O [extracellular] <=> H2O [cytosol] | several | - | - | -
hexanesulfonate transport via ABC system | ATP [cytosol] + H2O [cytosol] + hexanesulfonate [extracellular] => ADP [cytosol] + H+ [cytosol] + hexanesulfonate [cytosol] + Phosphate [cytosol] | several | - | (PA2295 and PA2294) or (PA2308 and PA2307) or (PA3442 and PA3443) | -
L-histidine transport via ABC system | ATP [cytosol] + H2O [cytosol] + L-Histidine [extracellular] => ADP [cytosol] + H+ [cytosol] + L-Histidine [cytosol] + Phosphate [cytosol] | several | 3.6.3.21 | (PA1256 and PA1257 and PA1258 and PA1260) or (hisJ and hisM and PA2026 and hisQ) | -
H+/K+-exchanging ATPase | ATP [cytosol] + H2O [cytosol] + H+ [cytosol] + K+ [extracellular] => ADP [cytosol] + 2 H+ [extracellular] + K+ [cytosol] + Phosphate [cytosol] | several | - | kdpB or kdpC or kdpA | -
L-isoleucine transport via ABC system | ATP [cytosol] + H2O [cytosol] + L-Isoleucine [extracellular] => ADP [cytosol] + H+ [cytosol] + L-Isoleucine [cytosol] + Phosphate [cytosol] | several | - | (PA4862 and PA4861 and PA4859 and PA4860) or (braC and braD and braE and braF and braG) or (PA4909 and PA4910 and PA4912 and PA4913 and PA4911) | -
L-isoleucine transport in via proton symport | L-Isoleucine [extracellular] + Sodium [extracellular] => L-Isoleucine [cytosol] + Sodium [cytosol] | several | - | braB | -
potassium transport via ABC system | ATP [cytosol] + H2O [cytosol] + K+ [extracellular] => ADP [cytosol] + H+ [cytosol] + K+ [cytosol] + Phosphate [cytosol] | several | 3.6.3.10, 3.6.3.12 | kdpA and kdpB and kdpC | -
potassium transport in/out via proton symport | H+ [extracellular] + K+ [extracellular] <=> H+ [cytosol] + K+ [cytosol] | several | - | trkH | -
L-lactate transport in via proton symport | H+ [extracellular] + L-Lactate [extracellular] => H+ [cytosol] + L-Lactate [cytosol] | several | - | lldP | -
L-leucine transport via ABC system | ATP [cytosol] + H2O [cytosol] + L-Leucine [extracellular] => ADP [cytosol] + H+ [cytosol] + L-Leucine [cytosol] + Phosphate [cytosol] | several | - | (braC and braD and braE and braF and braG) or (PA4862 and PA4861 and PA4859 and PA4860) or (PA4909 and PA4910 and PA4912 and PA4913 and PA4911) | -
L-leucine transport in/out via proton symport | H+ [extracellular] + L-Leucine [extracellular] => H+ [cytosol] + L-Leucine [cytosol] | several | - | braZ | -
L-leucine transport in via proton symport | L-Leucine [extracellular] + Sodium [extracellular] => L-Leucine [cytosol] + Sodium [cytosol] | several | - | braB | -
malonate transport | Malonate [extracellular] + Sodium [extracellular] => Malonate [cytosol] + Sodium [cytosol] | several | - | PA0215 and PA0216 | -
D-malate transport in via proton symport | H+ [extracellular] + D-Malate [extracellular] => H+ [cytosol] + D-Malate [cytosol] | several | - | (PA0886 and PA0884 and PA0885) or PA0119 or (PA5169 and PA5167 and PA5168) or dctA | -
D-mannose transport via ABC system | ATP [cytosol] + H2O [cytosol] + D-Mannose [extracellular] => ADP [cytosol] + H+ [cytosol] + D-Mannose [cytosol] + Phosphate [cytosol] | several | - | PA2338 and PA2339 and PA2340 and PA2341 | -
D-methionine transport via ABC system | ATP [cytosol] + H2O [cytosol] + D-Methionine [extracellular] => ADP [cytosol] + H+ [cytosol] + D-Methionine [cytosol] + Phosphate [cytosol] | several | - | PA5504 or (PA2351 and PA5503 and PA5505) | -
L-methionine transport via ABC system | ATP [cytosol] + H2O [cytosol] + L-Methionine [extracellular] => ADP [cytosol] + H+ [cytosol] + L-Methionine [cytosol] + Phosphate [cytosol] | several | - | PA5504 | -
D-mannitol transport via ABC system | ATP [cytosol] + H2O [cytosol] + D-Mannitol [extracellular] => ADP [cytosol] + H+ [cytosol] + D-Mannitol [cytosol] + Phosphate [cytosol] | several | - | PA2338 and PA2339 and PA2340 and PA2341 | -
manganese transport via ABC system | ATP [cytosol] + H2O [cytosol] + Mn2+ [extracellular] => ADP [cytosol] + H+ [cytosol] + Mn2+ [cytosol] + Phosphate [cytosol] | several | 3.6.3.35 | PA2407 and PA2409 and PA2408 | -
molybdate transport via ABC system | ATP [cytosol] + H2O [cytosol] + Molybdate [extracellular] => ADP [cytosol] + H+ [cytosol] + Molybdate [cytosol] + Phosphate [cytosol] | several | 3.6.3.29 | modA and modB and modC | -
methanesulfonate transport via ABC system | ATP [cytosol] + H2O [cytosol] + Methanesulfonate [extracellular] => ADP [cytosol] + H+ [cytosol] + Methanesulfonate [cytosol] + Phosphate [cytosol] | several | - | (PA2295 and PA2294) or (PA2308 and PA2307) or (PA3442 and PA3443) | -
muconate transport in via proton symport | H+ [extracellular] + cis,cis-muconate [extracellular] <=> H+ [cytosol] + cis,cis-muconate [cytosol] | several | - | mucK | -
NADH dehydrogenase (ubiquinone-8 & 2 protons) | 3 H+ [cytosol] + NADH [cytosol] + Ubiquinone-8 [cytosol] => 2 H+ [extracellular] + NAD+ [cytosol] + Ubiquinol-8 [cytosol] | several | - | nuoA and nuoB and nuoD and nuoE and nuoF and nuoG and nuoH and nuoI and nuoJ and nuoK and nuoL and nuoM and nuoN | -
sodium transport in/out via proton antiport (one H+) | H+ [extracellular] + Sodium [cytosol] <=> H+ [cytosol] + Sodium [extracellular] | several | - | nhaP or (PA5021 or PA3660) | -
nitrite transport out via proton antiport | H+ [extracellular] + Nitrite [cytosol] => H+ [cytosol] + Nitrite [extracellular] | several | - | narK1 or narK2 | -
nitrate transport in via proton symport | H+ [extracellular] + Nitrate [extracellular] => H+ [cytosol] + Nitrate [cytosol] | several | - | nasA | -
2-oxohexanedioic acid transport in via proton symport | H+ [extracellular] + 2-oxohexanedioic acid [extracellular] => H+ [cytosol] + 2-oxohexanedioic acid [cytosol] | several | - | pcaT | -
orotate efflux via proton symport | H+ [cytosol] + Orotate [cytosol] => H+ [extracellular] + Orotate [extracellular] | several | - | (PA5169 and PA5167 and PA5168) or (PA0886 and PA0884 and PA0885) or dctA or PA0119 | -
A-band LPS efflux transporter via ABC system | Pseudomonas aeruginosa A-band lipopolysaccharide [cytosol] + ATP [cytosol] + H2O [cytosol] => Pseudomonas aeruginosa A-band lipopolysaccharide [extracellular] + ADP [cytosol] + H+ [cytosol] + Phosphate [cytosol] | several | - | wzm and wzt | -
peptide transport in via ABC transport | ATP [cytosol] + H2O [cytosol] + peptide [extracellular] => ADP [cytosol] + H+ [cytosol] + peptide [cytosol] + Phosphate [cytosol] | several | - | PA1807 and PA1808 and PA1809 and PA1810 | -
L-phenylalanine transport in/out via proton symport | H+ [extracellular] + L-Phenylalanine [extracellular] <=> H+ [cytosol] + L-Phenylalanine [cytosol] | several | - | - | -
L-phenylalanine transport in/out via proton symport | H+ [extracellular] + L-Phenylalanine [extracellular] => H+ [cytosol] + L-Phenylalanine [cytosol] | several | - | aroP1 or aroP2 | -
phosphate transport via ABC system | ATP [cytosol] + H2O [cytosol] + Phosphate [extracellular] => ADP [cytosol] + H+ [cytosol] + 2 Phosphate [cytosol] | several | 3.6.3.27 | pstA and pstB and pstC and pstS | -
phosphate transport in/out via proton symporter | H+ [extracellular] + Phosphate [extracellular] <=> H+ [cytosol] + Phosphate [cytosol] | several | - | PA0450 or PA5207 or PA4292 | -
phosphonate transport via ABC system | ATP [cytosol] + H2O [cytosol] + Phosphonate [extracellular] => ADP [cytosol] + H+ [cytosol] + Phosphate [cytosol] + Phosphonate [cytosol] | several | - | (PA3314 and PA3313 and PA3315 and PA3316) or (PA3376 and PA3375) or (phnC and PA3383 and phnE) | -
PQS release | 2-heptyl-3-hydroxy-4-quinolone [cytosol] <=> 2-heptyl-3-hydroxy-4-quinolone [extracellular] | several | - | - | -
proline betaine transport in via ABC system | ATP [cytosol] + H2O [cytosol] + proline betaine [extracellular] => ADP [cytosol] + H+ [cytosol] + Phosphate [cytosol] + proline betaine [cytosol] | several | 3.6.3.32 | ((PA3891 or PA5376) and (PA3890 or PA5377) and (PA5378 or PA3889)) or (PA3891 and PA3890 and PA3889 and PA3888) | -
L-proline transport via ABC system | ATP [cytosol] + H2O [cytosol] + L-Proline [extracellular] => ADP [cytosol] + H+ [cytosol] + Phosphate [cytosol] + L-Proline [cytosol] | several | - | ((PA3891 or PA5376) and (PA3890 or PA5377) and (PA5378 or PA3889)) or (PA5094 and PA5095 and PA0030) | -
putrescine transport via ABC system | ATP [cytosol] + H2O [cytosol] + Putrescine [extracellular] => ADP [cytosol] + H+ [cytosol] + Phosphate [cytosol] + Putrescine [cytosol] | several | 3.6.3.31 | (PA0326 and PA0325 and PA0324 and PA0323) or (PA3254 and PA3252 and PA3253 and PA3250) or (PA0206 and PA0205 and PA0204 and PA0203) or (potA and potB and potC and potD) or (PA0603 and PA0605 and PA0606 and (PA0604 or PA0602)) or (spuD and spuE and spuF and spuG and spuH) | -
D-ribose transport via ABC system | ATP [cytosol] + H2O [cytosol] + D-Ribose [extracellular] => ADP [cytosol] + H+ [cytosol] + Phosphate [cytosol] + D-Ribose [cytosol] | several | 3.6.3.17 | (rbsA and rbsB and rbsC) or (PA0136 and PA0137 and PA0138) | -
spermidine transport via ABC system | ATP [cytosol] + H2O [cytosol] + Spermidine [extracellular] => ADP [cytosol] + H+ [cytosol] + Phosphate [cytosol] + Spermidine [cytosol] | several | 3.6.3.31 | (PA0206 and PA0205 and PA0204 and PA0203) or (PA3254 and PA3252 and PA3253 and PA3250) or (PA0326 and PA0325 and PA0324 and PA0323) or (PA0603 and PA0605 and PA0606 and (PA0604 or PA0602)) or (potA and potB and potC and potD) | -
Succinate efflux via proton symport | H+ [cytosol] + Succinate [cytosol] => H+ [extracellular] + Succinate [extracellular] | several | - | dctA or PA0119 | -
sulfate transport via ABC system | ATP [cytosol] + H2O [cytosol] + Sulfate [extracellular] => ADP [cytosol] + H+ [cytosol] + Phosphate [cytosol] + Sulfate [cytosol] | several | 3.6.3.25 | cysA and cysP and cysT and cysW and sbp | -
taurine transport via ABC system | ATP [cytosol] + H2O [cytosol] + Taurine [extracellular] => ADP [cytosol] + H+ [cytosol] + Phosphate [cytosol] + Taurine [cytosol] | several | 3.6.3.36 | PA3938 and PA3937 and PA3936 | -
Thiamine transport in via proton symport | H+ [extracellular] + Thiamin [extracellular] => H+ [cytosol] + Thiamin [cytosol] | several | - | codB or PA0443 or PA2073 or PA0476 or PA1419 or PA5099 | -
trehalose transport via PEP:Pyr PTS | Phosphoenolpyruvate [cytosol] + Trehalose [extracellular] => Pyruvate [cytosol] + alpha,alpha'-Trehalose 6-phosphate [cytosol] | several | 2.7.1.69 | PA3760 | -
L-tryptophan transport in via proton symport | H+ [extracellular] + L-Tryptophan [extracellular] => H+ [cytosol] + L-Tryptophan [cytosol] | several | - | aroP2 or aroP1 | -
L-tyrosine transport in/out via proton symport | H+ [extracellular] + L-Tyrosine [extracellular] => H+ [cytosol] + L-Tyrosine [cytosol] | several | - | aroP2 or aroP1 | -
uracil transport in/out via proton symport | H+ [extracellular] + Uracil [extracellular] <=> H+ [cytosol] + Uracil [cytosol] | several | - | PA1507 or PA2938 or PA0443 or codB or PA0476 or PA1419 or PA2073 or PA5099 or PA1519 or uraA or PA0166 or PA0352 | -
L-valine transport via ABC system | ATP [cytosol] + H2O [cytosol] + L-Valine [extracellular] => ADP [cytosol] + H+ [cytosol] + Phosphate [cytosol] + L-Valine [cytosol] | several | - | (braC and braD and braE and braF and braG) or (PA4862 and PA4861 and PA4859 and PA4860) or (PA4909 and PA4910 and PA4912 and PA4913 and PA4911) | -
L-valine transport in via proton symport | Sodium [extracellular] + L-Valine [extracellular] => Sodium [cytosol] + L-Valine [cytosol] | several | - | braB | -
xanthine transport in via proton symport | H+ [extracellular] + Xanthine [extracellular] => H+ [cytosol] + Xanthine [cytosol] | several | - | codB or PA0476 or PA5099 or PA1519 or PA1419 or PA0166 or PA0352 or PA2938 or PA0443 or PA2073 or uraA or PA1507 | -
D-xylose transport via ABC system | ATP [cytosol] + H2O [cytosol] + D-Xylose [extracellular] => ADP [cytosol] + H+ [cytosol] + Phosphate [cytosol] + D-Xylose [cytosol] | several | - | rbsC | -
beta-Alanine transport in via proton symport | beta-Alanine [extracellular] + H+ [extracellular] => beta-Alanine [cytosol] + H+ [cytosol] | several | - | - | -
citrate transport in via Mg complex | Citrate [extracellular] + H+ [extracellular] + Mg [extracellular] => Citrate [cytosol] + H+ [cytosol] + Mg [cytosol] | several | - | PA5468 | -
magnesium transport in/out via permease (no H+) | Mg [cytosol] <=> Mg [extracellular] | several | - | corA | -
magnesium transport via ABC system irreversible | ATP [cytosol] + H2O [cytosol] + Mg [extracellular] => ADP [cytosol] + H+ [cytosol] + Mg [cytosol] + Phosphate [cytosol] | several | - | mgtA | -
magnesium transport into cell | Mg [extracellular] => Mg [cytosol] | several | - | mgtE | -
cobalt transport in/out via permease (no H+) | Co2+ [cytosol] <=> Co2+ [extracellular] | several | - | corA | -
cobalt transport in/out via permease (no H+) | Co2+ [extracellular] => Co2+ [cytosol] | several | - | mgtE | -
cytochrome-c oxidase | 2 Ferrocytochrome c [cytosol] + 4 H+ [cytosol] + 0.5 O2 [cytosol] => 2 Ferricytochrome c [cytosol] + H2O [cytosol] + 2 H+ [extracellular] | several | - | (PA4133 and coIII and ccoO1 and ccoP1) or (coIII and ccoN1 and ccoO1 and ccoP2) or (coIII and ccoN2 and ccoO2 and ccoP1) or (PA1856 and coIII and ccoO2 and ccoP2) or (coIII and ccoN2 and ccoO1 and ccoP1) or (coIII and ccoN1 and ccoO2 and ccoP2) or (PA1856 and coIII and ccoO2 and ccoP1) or (coIII and ccoN1 and ccoO2 and ccoP1) or (PA4133 and coIII and ccoO1 and ccoP2) or (coIII and ccoN2 and ccoO2 and ccoP2) or (coIII and ccoN2 and ccoO1 and ccoP2) or (coIII and ccoN1 and ccoO1 and ccoP1) or (PA1856 and coIII and ccoO1 and ccoP2) or (PA4133 and coIII and ccoO2 and ccoP1) or (PA1856 and coIII and ccoO1 and ccoP1) or (PA4133 and coIII and ccoO2 and ccoP2) | -
cytochrome-c reductase (ubiquinone) | 2 Ferricytochrome c [cytosol] + Ubiquinol-8 [cytosol] => 2 Ferrocytochrome c [cytosol] + 2 H+ [extracellular] + Ubiquinone-8 [cytosol] | several | - | PA4431 and PA4430 and PA4429 | -
nickel transport via ABC system | ATP [cytosol] + H2O [cytosol] + Ni2+ [extracellular] => ADP [cytosol] + H+ [cytosol] + Ni2+ [cytosol] + Phosphate [cytosol] | several | 3.6.3.24 | PA1807 and PA1808 and PA1809 and PA1810 | -
nickel transport in/out via permease (no H+) | Ni2+ [cytosol] <=> Ni2+ [extracellular] | several | - | corA | -
zinc transport out via ABC system | ATP [cytosol] + H2O [cytosol] + Zinc [cytosol] => ADP [cytosol] + H+ [cytosol] + Phosphate [cytosol] + Zinc [extracellular] | several | - | PA5498 and znuB and znuC | -
zinc transport in via ABC system | ATP [cytosol] + H2O [cytosol] + Zinc [extracellular] => ADP [cytosol] + H+ [cytosol] + Phosphate [cytosol] + Zinc [cytosol] | several | - | PA5498 and znuB and znuC | -
zinc transport out via antiport | H+ [extracellular] + Zinc [cytosol] => H+ [cytosol] + Zinc [extracellular] | several | - | czcA and czcB and czcC | -

Subsystem: Transport